EC 3.4.22.36: caspase-1 (BRENDA) (part 1 of 5)
Reaction: Strict requirement for an Asp residue at position P1 and has a preferred cleavage sequence of Tyr-Val-Ala-Asp-/-
Class: Hydrolases > Acting on peptide bonds (peptidases) > Cysteine endopeptidases
Synonyms: apoptosis-related cysteine protease, C14.001, CASP-1, Casp1, caspase 1, caspase-1, Csp-1, cysteine aspartyl protease-1, effector caspase, H.a.CASP1, hearm caspase-1, ICE, IL-1 beta converting enzyme, IL-1 converting enzyme, IL-1-converting enzyme, IL-1B converting enzyme, IL-1BC, IL-1beta-converting enzyme, IL-1beta–-converting enzyme, IL1beta-converting enzyme, interleukin 1, beta, convertase, interleukin converting enzyme, interleukin-1 beta converting enzyme, interleukin-1 converting enzyme, interleukin-1-converting enzyme, interleukin-1B converting enzyme, interleukin-1beta converting enzyme, interleukin-1beta-converting enzyme, interleukin-converting enzyme, p45, procaspase-1

Garcia-Calvo, M.; Peterson, E.P.; Leiting, B.; Ruel, R.; Nicholson, D.W.; Thornberry, N.A. Inhibition of human caspases by peptide-based and macromolecular inhibitors (1998), J. Biol. Chem., 273, 32608-32613.
Organisms: Homo sapiens
Inhibitors (-): acetyl-AEVD-aldehyde; acetyl-DEVD-aldehyde; acetyl-IETD-aldehyde; acetyl-WEHD-aldehyde; acetyl-YVAD-aldehyde; benzyloxycarbonyl-VAD-fluoromethylketone (t1/2 at 0.001 mM is 2.5 s); cowpox serpin CrmA
Ki: the Ki-value for acetyl-IETD-aldehyde is below 6 nM and the Ki-value for acetyl-AEVD-aldehyde is below 12 nM; 0.00000001 mM for cowpox serpin CrmA (pH 7.5, 25°C); 0.000000056 mM for acetyl-WEHD-aldehyde (pH 7.5, 25°C); 0.00000076 mM for acetyl-YVAD-aldehyde (pH 7.5, 25°C); 0.000018 mM for acetyl-DEVD-aldehyde (pH 7.5, 25°C)

Garcia-Calvo, M.; Peterson, E.P.; Rasper, D.M.; Vaillancourt, J.P.; Zamboni, R.; Nicholson, D.W.; Thornberry, N.A. Purification and catalytic properties of human caspase family members (1999), Cell Death Differ., 6, 362-369.
Organisms: Homo sapiens
Substrates and products: acetyl-WEHD-7-amido-4-methylcoumarin + H2O -> acetyl-WEHD + 7-amino-4-methylcoumarin
KM: 0.004 mM for acetyl-WEHD-7-amido-4-methylcoumarin (pH 7.5)
kcat: 13 s-1 for acetyl-WEHD-7-amido-4-methylcoumarin (pH 7.5)
pH optimum: 7.5 (hydrolysis of acetyl-WEHD-7-amido-4-methylcoumarin)
Purification: recombinant enzyme

Chang, H.Y.; Yang, X. Proteases from cell suicide: functions and regulation of caspases (2000), Microbiol. Mol. Biol. Rev., 64, 821-846.
Organisms: Homo sapiens, Mus musculus
Natural substrates and products: the enzyme is involved in cytokine activation [Homo sapiens]; phenotype of aninmals deficient in caspase-1: defective lipopolysaccharide-induced secretion of interleukin-1alpha and interleukin-beta and gamma-interferon, resists endotoxic shock, thymocytes partially resistant to Fas-mediated apoptosis [Mus musculus]

Thornberry, N.A.; Rano, T.A.; Peterson, E.P.; et al. A combinatorial approach defines specificities of members of the caspase family and granzyme B. Functional relationships established for key mediators of apoptosis (1997), J. Biol. Chem., 272, 17907-17911.
Organisms: Homo sapiens
Natural substrates and products: interferon-gamma inducing factor + H2O -> ? (cleavage site: LESD-/-); pro-interleukin-1beta + H2O -> 17000 Da fragment + 28000 Da fragment (pro-interleukin-1beta cleavage site 1 is FEAD-/-, pro-interleukin-1beta cleavage site II is YVHD-/-)
Post-translational modification: proteolytic modification (the activation site in caspase is WFKD (P4,P3,P2,P1))

Kahns, S.; Kalai, M.; Jakobsen, L.D.; Clark, B.F.; Vandenabeele, P.; Jensen, P.H. Caspase-1 and caspase-8 cleave and inactivate cellular parkin (2003), J. Biol. Chem., 278, 23376-23380.
Organisms: Homo sapiens
Natural substrates and products: parkin + H2O -> ? (cleavage at Asp126-Ser127. Caspase-1 and caspase-8 dependent parkin cleavage in sporadic Parkinsons disease may play an important role in the degenerative process by initiating a vicious circle that leads to the accumulation of toxic parkin substrates, e.g. alpha-synuclein)
Substrates and products: parkin + H2O -> ? (cleavage at Asp126-Ser127)
Cloning: transient coexpression of caspase wild-type parkin in HEK-293 cells identifies caspase-1, caspase-3 and caspase-8 as efficient inducers of parkin cleavage

van de Craen, M.; Vandenabeele, P.; Declercq, W.; van den Brande, I.; van Loo, G.; Molemans, F.; Schotte, P.; van Criekinge, W.; Beyaert, R.; Fiers, W. Characterization of seven murine caspase family members (1997), FEBS Lett., 403, 61-69.
Organisms: Mus musculus, Mus musculus C3H/An
Protein: Casp1 (P29452) [Mus musculus, Mus musculus C3H/An]
Natural substrates and products: the enzyme induces apoptosis in transfected cells [Mus musculus, Mus musculus C3H/An]; pro-interleukin-1beta + H2O -> 17000 Da fragment + 28000 Da fragment (pIL-1beta is mainly processed by caspase-1, but also by caspase-3) [Mus musculus, Mus musculus C3H/An]
Substrates and products: pre-interleukin-1beta + H2O -> 17000 Da fragment + 28000 Da fragment [Mus musculus, Mus musculus C3H/An]
Source tissue: brain (low activity) [Mus musculus]; heart (low activity) [Mus musculus]; kidney (low activity) [Mus musculus]; liver (low activity) [Mus musculus]; lung [Mus musculus]; skeletal muscle (low activity) [Mus musculus]; spleen [Mus musculus]; testis (low activity) [Mus musculus]

Talanian, R.V.; Quinlan, C.; Trautz, S.; Hackett, M.C.; Mankovich, J.A.; Banach, D.; Ghayur, T.; Brady, K.D.; Wong, W.W. Substrate specificities of caspase family proteases (1997), J. Biol. Chem., 272, 9677-9682.
Organisms: Homo sapiens
Substrates and products: acetyl-DEVD-4-nitroanilide + H2O -> acetyl-DEVD + 4-nitroaniline; acetyl-DQMD-4-nitroanilide + H2O -> acetyl-DQMD + 4-nitroaniline; acetyl-LEVD-4-nitroanilide + H2O -> acetyl-LEVD + 4-nitroaniline; acetyl-VEID-4-nitroanilide + H2O -> acetyl-VEID + 4-nitroaniline; acetyl-VQVD-4-nitroanilide + H2O -> acetyl-VQVD + 4-nitroaniline; acetyl-YEVD-4-nitroanilide + H2O -> acetyl-YEVD + 4-nitroaniline; acetyl-YEVDGW-amide + H2O -> ? (preferred peptide substrate); acetyl-YVAD-4-nitroanilide + H2O -> acetyl-YVAD + 4-nitroaniline
KM: 0.0073 mM for acetyl-YEVD-4-nitroanilide (pH 7.5, 30°C); 0.0085 mM for acetyl-LEVD-4-nitroanilide (pH 7.5, 30°C); 0.018 mM for acetyl-LEVD-4-nitroanilide (pH 7.5, 30°C); 0.023 mM for acetyl-YVAD-4-nitroanilide (pH 7.5, 30°C); 0.045 mM for acetyl-DQMD-4-nitroanilide (pH 7.5, 30°C); 0.046 mM for acetyl-VEID-4-nitroanilide (pH 7.5, 30°C); 0.105 mM for acetyl-YEVDGW-amide (pH 7.5, 30°C); 0.12 mM for acetyl-VQVD-4-nitroanilide (pH 7.5, 30°C)

Flaws, J.A.; Kugu, K.; Trbovich, A.M.; Desanti, A.; Tilly, K.I.; Hirshfield, A.N.; Tilly, J.L. Interleukin-1 beta-converting enzyme-related proteases (IRPs) and mammalian cell death: dissociation of IRP-induced oligonucleosomal endonuclease activity from morphological apoptosis in granulosa cells of the ovarian follicle (1995), Endocrinology, 136, 5042-5053.
Organisms: Rattus norvegicus
Protein: Casp1 (P43527)
Source tissue: ovary

Margolin, N.; Raybuck, S.A.; Wilson, K.P.; Chen, W.; Fox, T.; Gu, Y.; Livingston, D.J. Substrate and inhibitor specificity of interleukin-1beta-converting enzyme and related caspases (1997), J. Biol. Chem., 272, 7223-7228.
Organisms: Homo sapiens
Protein: CASP1 (P29466)
Substrates and products: 4-[[4'-(dimethylamino)phenyl]azo]-benzoic acid-YVADAPV-5-[(2'-aminoethyl)-amino]naphthalenesulfonic acid + H2O -> 4-[[4'-(dimethylamino)phenyl]azo]-benzoic acid-YVADAPV + 5-[(2-aminoethyl)-amino]naphthalenesulfonic acid; acetyl-YVAD-7-amido-4-methylcoumarin + H2O -> acetyl-YVAD + 7-amino-4-methylcoumarin; poly(ADP-ribose)polymerase + H2O -> ?; pre-interleukin-1beta + H2O -> 17000 Da fragment + 28000 Da fragment (cleavage to the mature interleukin-1beta); succinyl-YVAD-4-nitroanilide + H2O -> succinyl-YVAD + 4-nitroaniline
Inhibitors (-): acetyl-DEVD-aldehyde; acetyl-YVAD-aldehyde; Glu-Val-Asp-aldehyde
Ki: 0.000006 mM for acetyl-YVAD-aldehyde (pH 7.5); 0.000015 mM for acetyl-DEVD-aldehyde (pH 7.5); 0.00036 mM for Glu-Val-Asp-aldehyde (pH 7.5)
KM: 0.000004 mM for pro-interleukin-1beta (pH 7.5); 0.0000115 mM for acetyl-YVAD-7-amido-4-methylcoumarin (pH 7.5); 0.0000134 mM for 4-[[4'-(dimethylamino)phenyl]azo]-benzoic acid-YVADAPV-5-[(2'-aminoethyl)-amino]naphthalenesulfonic acid (pH 7.5); 0.0000215 mM for succinyl-YVAD-4-nitroanilide (pH 7.5)
kcat: 0.41 s-1 for 4-[[4'-(dimethylamino)phenyl]azo]-benzoic acid-YVADAPV-5-[(2'-aminoethyl)-amino]naphthalenesulfonic acid (pH 7.5); 1 s-1 for acetyl-YVAD-7-amido-4-methylcoumarin (pH 7.5); 1.2 s-1 for pro-interleukin-1beta (pH 7.5); 1.6 s-1 for succinyl-YVAD-4-nitroanilide (pH 7.5)

Pirhonen, J.; Sareneva, T.; Julkunen, I.; Matikainen, S. Virus infection induces proteolytic processing of IL-18 in human macrophages via caspase-1 and caspase-3 activation (2001), Eur. J. Immunol., 31, 726-733.
Organisms: Homo sapiens
Natural substrates and products: pre-interleukin-18 + H2O -> interleukin-18 + ? (virus infection by influenza A or Sendai virus induces proteolytic processing of IL-18 in human macrophages via caspase-1 and caspase-3 activation)
Substrates and products: pre-interleukin-18 + H2O -> interleukin-18 + ?
Inhibitors (-): acetyl-DEVD-aldehyde; acetyl-YVAD-aldehyde
Source tissue: macrophage (inactive 45000 Da proform of caspase-1 is basally expressed in macrophages, virus infection induces the cleavage of procaspase into the mature 20000 Da form)
Post-translational modification: proteolytic modification (inactive 45000 Da proform of caspase-1 is basally expressed in macrophages, virus infection induces the cleavage of procaspase into the mature 20000 Da form)

Bae, S.S.; Choi, J.H.; Oh, Y.S.; Perry, D.K.; Ryu, S.H.; Suh, P.G. Proteolytic cleavage of epidermal growth factor receptor by caspases (2001), FEBS Lett., 491, 16-20.
Organisms: Homo sapiens
Natural substrates and products: epidermal growth factor receptor + H2O -> ? (cleavage during apoptosis)
Substrates and products: epidermal growth factor receptor + H2O -> ?
Inhibitors (-): DEVD-fluoromethylketone; YVAD-chloromethylketone

Kisselev, A.F.; Garcia-Calvo, M.; Overkleeft, H.S.; Peterson, E.; Pennington, M.W.; Ploegh, H.L.; Thornberry, N.A.; Goldberg, A.L. the caspase-like sites of proteasomes, their substrate specificity, new inhibitors and substrates, and allosteric interactions with the trypsin-like sites (2003), J. Biol. Chem., 278, 35869-35877.
Organisms: Homo sapiens
Inhibitors (-): acetyl-Ala-Pro-Nle-Asp-aldehyde; benzyloxycarbonyl-Pro-Nle-Asp-aldehyde
Ki: 0.03 mM for benzyloxycarbonyl-Pro-Nle-Asp-aldehyde (pH 7.5); 0.083 mM for acetyl-Ala-Pro-Nle-Asp-aldehyde (pH 7.5)

Fassy, F.; Krebs, O.; Rey, H.; Komara, B.; Gillard, C.; Capdevila, C.; Yea, C.; Faucheu, C.; Blanchet, A.M.; Miossec, C.; Diu-Hercend, A. Enzymic activity of two caspases related to interleukin-1beta-converting enzyme (1998), Eur. J. Biochem., 253, 76-83.
Organisms: Homo sapiens
Natural substrates and products: the production of the active enzyme induces the activation of an endogenous 32000 Da (CPP32) like caspase
Substrates and products: acetyl-WEHD-7-amido-4-methylcoumarin + H2O -> acetyl-WEHD + 7-amino-4-methylcoumarin (WEHD is the optimal tetrapeptide recognition motif); pre-interleukin-1beta + H2O -> 17000 Da fragment + 28000 Da fragment; succinyl-YVAD-4-nitroanilide + H2O -> succinyl-YVAD + 4-nitroaniline; succinyl-YVAD-7-amido-4-methylcoumarin + H2O -> succinyl-YVAD + 7-amino-4-methylcoumarin
Inhibitors (-): acetyl-DEVD-aldehyde; acetyl-DEVS-aldehyde; acetyl-YVAD-aldehyde
Ki: 0.000001 mM for acetyl-YVAD-aldehyde (pH 7.5, 37°C); 0.00002 mM for acetyl-DEVS-aldehyde (pH 7.5, 37°C)
KM: 0.006 mM for succinyl-YVAD-4-nitroanilide (pH 7.5, 37°C); 0.02 mM for succinyl-YVAD-7-amido-4-methylcoumarin (pH 7.5, 37°C)
kcat: 0.35 s-1 for succinyl-YVAD-7-amido-4-methylcoumarin (pH 7.5, 37°C); 1 s-1 for succinyl-YVAD-4-nitroanilide (pH 7.5, 37°C)
Cloning: expressed in baculovirus infected insect cells as 30000 Da proteins lacking the propeptide, automaturation into p20 and p10 subunits
Purification: recombinant T7-tagged enzyme

Thornberry, N.A.; Bull, H.G.; Calaycay, J.R.; et al. A novel heterodimeric cysteine protease is required for interleukin-1 beta processing in monocytes (1992), Nature, 356, 768-774.
Organisms: Homo sapiens
Protein: CASP1 (P29466)

Cerretti, D.P.; Kozlosky, C.J.; Mosley, B.; et al. Molecular cloning of the interleukin-1 beta converting enzyme (1992), Science, 256, 97-100.
Organisms: Homo sapiens
Protein: CASP1 (P29466)

Walker, N.P.C.; Talanian, R.V.; Brady, K.D.; Dang, L.C.; et al. Crystal structure of the cysteine protease interleukin-1 beta-converting enzyme: a (p20/p10)2 homodimer (1994), Cell, 78, 343-352.
Organisms: Homo sapiens
Protein: CASP1 (P29466)

Okamoto, Y.; Anan, H.; Nakai, E.; Morihira, K.; Yonetoku, Y.; Kurihara, H.; Sakashita, H.; Terai, Y.; Takeuchi, M.; Shibanuma, T. Isomura, Y.: Peptide based interleukin-1 beta converting enzyme (ICE) inhibitors: synthesis, structure activity relationships and crystallographic study of the ICE-inhibitor complex (1999), Chem. Pharm. Bull., 47, 11-21.
Organisms: Homo sapiens
Protein: CASP1 (P29466)
Crystal structure: crystallographic study of an enzyme inhibitor complex

Alnemri, E.S.; Fernandes-Alnemri, T.; Litwack, G. Cloning and expression of four novel isoforms of human interleukin-1 beta converting enzyme with different apoptotic activities (1995), J. Biol. Chem., 270, 4312-4317.
Organisms: Homo sapiens
Protein: CASP1 (P29466)

Nett-Fiordalisi, M.A.; Cerretti, D.P.; Berson, D.R.; Gilbert, D.J.; Jenkins, N.A.; Copeland, N.G.; Black, R.A.; Chaplin, D.D. Molecular cloning of the murine IL-1 beta converting enzyme cDNA (1992), J. Immunol., 149, 3254-3259.
Organisms: Mus musculus
Protein: Casp1 (P29452)

Molineaux, S.M.; Casano, F.J.; Rolando, A.M.; et al. Interleukin 1 beta (IL-1 beta) processing in murine macrophages requires a structurally conserved homologue of human IL-1 beta converting enzyme (1993), Proc. Natl. Acad. Sci. USA, 90, 1809-1813.
Organisms: Mus musculus
Protein: Casp1 (P29452)

Keane, K.M.; Giegel, D.A.; Lipinski, W.J.; Callahan, M.J.; Shivers, B.D. Cloning, tissue expression and regulation of rat interleukin 1 beta converting enzyme (1995), Cytokine, 7, 105-110.
Organisms: Rattus norvegicus
Protein: Casp1 (P43527)
Source tissue: spleen

Muneta Y.; Shimoji Y.; Yokomizo Y.; Mori Y. Molecular cloning of porcine interleukin-1beta converting enzyme and differential gene expression of IL-1beta converting enzyme, IL-1beta, and IL-18 in porcine alveolar macrophages (1999), J. Interferon Cytokine Res., 19, 1289-1296.
Organisms: Sus scrofa
Protein: CASP1 (Q9N2I1)

Wardlow, S.; Penha-Goncalves, M.N.; Argyle, D.J.; Onions, D.E.; Nicolson, L. Nucleotide sequence of equine caspase-1 cDNA (1999), DNA Seq., 10, 133-137.
Organisms: Equus caballus
Protein: CASP1 (Q9TV13)

Taylor, S.; Hanlon, L.; McGillivray, C.; Gault, E.A.; Argyle, D.J.; Onions, D.E.; Nicolson, L. Cloning and sequencing of feline and canine ice-related cDNAs encoding hybrid caspase-1/caspase-13-like propeptides (2000), DNA Seq., 10, 387-394.
Organisms: Canis lupus familiaris, Felis catus
Protein: CASP1 (Q9MZV7) [Canis lupus familiaris]; CASP1 (Q9MZV6) [Felis catus]
Cloning: cloning and sequencing of ICE-related cDNAs encoding hybrid caspase-1/caspase-13-like propeptides [Felis catus, Canis lupus familiaris]

Ahmad, M.; Srinivasula, S.M.; Wang, L.; Litwack, G.; Fernandes-Alnemric, T.; Alnemri, E.S. Sppdoptera frugiperda caspase-1, a novel insect death protease that cleaves the nuclear immunophilin FKBP46, is the target of the baculovirus antiapoptotic protein p35 (1997), J. Biol. Chem., 272, 1421-1424.
Organisms: Spodoptera frugiperda
Protein: P89116
Natural substrates and products: the enzyme is able to induce apoptosis in Sf9 cells; nuclear immunophilin FKBP46 + H2O -> ?; p35 + H2O -> 100000 Da fragment + 25000 Da fragment (cleavage at Asp87)
Inhibitors (-): p35 (IC50: 0.5 nM)
IC50: 0.0000005 mM for p35 (IC50: 0.5 nM)
Post-translational modification: proteolytic modification (the proenzyme of Sf caspase-1 is 299 amino acids in length and can undergo autocatalytic processing in Escherichia coli to an active enzyme heterocomplex. Autoprocessing occurs at Asp28-, Asp184, and Asp95 to generate the large p19/p18 and the small p12 subunits)

Song, Z.; McCall, K.; Steller, H. DCP-1, a Drosophila cell death protease essential for development (1997), Science, 275, 536-540.
Organisms: Drosophila melanogaster
Protein: Dcp-1 (O02002)
Natural substrates and products: cell death protease essential for development. Loss of zygotic caspase-1 function in Drosophila causes larval lethality and melanotic tumors
Source tissue: embryo

Young, J.L.; Sukhova, G.K.; Foster, D.; Kisiel, W.; Libby, P.; Schonbeck, U. The serpin proteinase inhibitor 9 is an endogenous inhibitor of interleukin 1beta-converting enzyme (caspase-1) activity in human vascular smooth muscle cells (2000), J. Exp. Med., 191, 1535-1544.
Organisms: Homo sapiens
Natural substrates and products: pre-interleukin-18 + H2O -> interleukin-18 + ? (caspase-1 regulates key steps in inflammation and immunity, by activating the proinflammatory cytokines interleukin-1beta and IL18 or mediating apoptotic processes); pro-interleukin-1beta + H2O -> 17000 Da fragment + 28000 Da fragment (caspase-1 regulates key steps in inflammation and immunity, by activating the proinflammatory cytokines interleukin-1beta and IL18 or mediating apoptotic processes)
Substrates and products: pre-interleukin-18 + H2O -> interleukin-18 + ?; pre-interleukin-1beta + H2O -> 17000 Da fragment + 28000 Da fragment
Inhibitors (-): serpin proteinase inhibitor 9 (endogenous inhibitor of caspase-1 activity in human vascular smooth muscle cells)
Source tissue: vascular smooth muscle

Shahripour, A.B.; Plummer, M.S.; Lunney, E.A.; Albrecht, H.P.; Hays, S.J.; Kostlan, C.R.; Sawyer, T.K.; Walker, N.P.; Brady, K.D.; Allen, H.J.; Talanian, R.V.; Wong, W.W.; Humblet, C. Structure-based design of nonpeptide inhibitors of interleukin-1beta converting enzyme (ICE, caspase-1) (2002), Bioorg. Med. Chem., 10, 31-40.
Organisms: Homo sapiens
Inhibitors (-): (S)-2-(4'-methyl-biphenyl-2-sulfonylamino)-4-oxo-butyric acid; (S)-3-(2'-methyl-biphenyl-2-sulfonylamino)-4-oxo-butyric acid; (S)-3-(2-naphthalen-1-yl-benzenesulfonylamino)-4-oxo-butyric acid; (S)-3-(3'-acetylamino-biphenyl-2-sulfonylamino)-4-oxo-butyric acid; (S)-3-(3'-methyl-biphenyl-2-sulfonylamino)-4-oxo-butyric acid; (S)-3-(6-methyl-biphenyl-2-sulfonylamino)-4-oxo-butyric acid; (S)-3-(biphenyl-2-sulfonylamino)-4-oxobutyric acid; (S)-3-benzenesulfonylamino-4-oxo-5-(3-phenyl-propylsulfanyl)-pentanoic acid; (S)-3-benzenesulfonylamino-4-oxo-9-phenyl-nonanoic acid; (S)-3-benzyloxycarbonylamino-4-oxo-5-(3-phenyl-propylsulfanyl)-pentanoic acid; (S)-3-benzyloxycarbonylamino-4-oxo-9-phenyl-nonanoic acid; (S)-3-benzynesulfonylamino-4-oxo-butyric acid; acetyl-Tyr-Val-Ala-Asp-CO-(CH2)5-Ph
Ki: 0.000011 mM for acetyl-Tyr-Val-Ala-Asp-CO-(CH2)5-Ph (pH 7.5); 0.0016 mM for (S)-3-(biphenyl-2-sulfonylamino)-4-oxobutyric acid; 0.0019 mM for (S)-3-(6-methyl-biphenyl-2-sulfonylamino)-4-oxo-butyric acid; 0.0023 mM for (S)-3-(3'-acetylamino-biphenyl-2-sulfonylamino)-4-oxo-butyric acid; 0.0031 mM for (S)-3-(3'-methyl-biphenyl-2-sulfonylamino)-4-oxo-butyric acid; 0.0068 mM for (S)-3-(2'-methyl-biphenyl-2-sulfonylamino)-4-oxo-butyric acid; 0.0069 mM for (S)-3-(2-naphthalen-1-yl-benzenesulfonylamino)-4-oxo-butyric acid; 0.0072 mM for (S)-2-(4'-methyl-biphenyl-2-sulfonylamino)-4-oxo-butyric acid; 0.0094 mM for (S)-3-benzynesulfonylamino-4-oxo-butyric acid; 0.024 mM for (S)-3-benzenesulfonylamino-4-oxo-5-(3-phenyl-propylsulfanyl)-pentanoic acid; 0.024 mM for (S)-3-benzenesulfonylamino-4-oxo-9-phenyl-nonanoic acid; 0.025 mM for (S)-3-benzyloxycarbonylamino-4-oxo-5-(3-phenyl-propylsulfanyl)-pentanoic acid; 0.119 mM for (S)-3-benzyloxycarbonylamino-4-oxo-9-phenyl-nonanoic acid

Imeri, L.; Bianchi, S.; Opp, M.R. Inhibition of caspase-1 in rat brain reduces spontaneous nonrapid eye movement sleep and nonrapid eye movement sleep enhancement induced by lipopolysaccharide (2006), Am. J. Physiol. Regul. Integr. Comp. Physiol., 291, R197-R204.
Organisms: Rattus norvegicus
Inhibitors (-): acetyl-Tyr-Val-Ala-Asp chloromethyl ketone (inhibition of caspase-1 in rat brain reduces spontaneous nonrapid eye movement sleep and nonrapid eye movement sleep enhancement induced by lipopolysaccharide)
Source tissue: brain (inhibition of caspase-1 in rat brain reduces spontaneous nonrapid eye movement sleep and nonrapid eye movement sleep enhancement induced by lipopolysaccharide)
Names used: caspase-1

Vaisid, T.; Kosower, N.S.; Barnoy, S. Caspase-1 activity is required for neuronal differentiation of PC12 cells: cross-talk between the caspase and calpain systems (2005), Biochim. Biophys. Acta, 1743, 223-230.
Organisms: Rattus norvegicus
Source tissue: PC-12 cell (caspase-1 activity is required for neuronal differentiation of PC12 cells)
Names used: caspase-1

Harter, W.G.; Albrect, H.; Brady, K.; Caprathe, B.; Dunbar, J.; Gilmore, J.; Hays, S.; Kostlan, C.R.; Lunney, B.; Walker, N. The design and synthesis of sulfonamides as caspase-1 inhibitors (2004), Bioorg. Med. Chem. Lett., 14, 809-812.
Organisms: Homo sapiens
Inhibitors (-): 3-(benzyloxycarbonylamino)-5-((2,3-dihydro-1H-inden-1-yl)methylsulfanylamido)-4-oxopentanoic acid; 3-([(benzyloxy)carbonyl]amino)-4-oxo-9-phenylnonanoic acid; 3-([(benzyloxy)carbonyl]amino)-5-([(2-cyclohexylethyl)(dihydroxy)-lambda4-sulfanyl]amino)-4-oxopentanoic acid; 3-([(benzyloxy)carbonyl]amino)-5-([dihydroxy(2-naphthalen-1-ylethyl)-lambda4-sulfanyl]amino)-4-oxopentanoic acid; 3-([(benzyloxy)carbonyl]amino)-5-([dihydroxy(2-phenylethyl)-lambda4-sulfanyl]amino)-4-oxopentanoic acid; 3-([(benzyloxy)carbonyl]amino)-5-([dihydroxy(3-phenylpropyl)-lambda4-sulfanyl]amino)-4-oxopentanoic acid; 3-([(benzyloxy)carbonyl]amino)-5-([dihydroxy(naphthalen-1-yl)-lambda4-sulfanyl]amino)-4-oxopentanoic acid; 3-([(benzyloxy)carbonyl]amino)-5-([dihydroxy(phenyl)-lambda4-sulfanyl]amino)-4-oxopentanoic acid; 3-[[(benzyloxy)carbonyl]amino]-5-[[(2-cyclohexylethyl)sulfonyl]amino]-4-oxopentanoic acid; 5-([benzyl(dihydroxy)-lambda4-sulfanyl]amino)-3-([(benzyloxy)carbonyl]amino)-4-oxopentanoic acid; N-acetyl-L-tyrosyl-alpha-glutamyl-N-[1-(carboxymethyl)-3-([dihydroxy(2-phenylethyl)-lambda4-sulfanyl]amino)-2-oxopropyl]-L-alaninamide; N-acetyl-L-tyrosylvalyl-N-[1-(carboxymethyl)-2-oxo-7-phenylheptyl]-L-alaninamide; N-[(benzyloxy)carbonyl]-alpha-glutamyl-N-[1-(carboxymethyl)-3-([dihydroxy(2-phenylethyl)-lambda4-sulfanyl]amino)-2-oxopropyl]-L-alaninamide; N-[(benzyloxy)carbonyl]valyl-N-[1-(carboxymethyl)-3-([dihydroxy(2-phenylethyl)-lambda4-sulfanyl]amino)-2-oxopropyl]-L-alaninamide
Ki: 0.000004 mM for N-[(benzyloxy)carbonyl]valyl-N-[1-(carboxymethyl)-3-([dihydroxy(2-phenylethyl)-lambda4-sulfanyl]amino)-2-oxopropyl]-L-alaninamide; 0.000004 mM for N-acetyl-L-tyrosyl-alpha-glutamyl-N-[1-(carboxymethyl)-3-([dihydroxy(2-phenylethyl)-lambda4-sulfanyl]amino)-2-oxopropyl]-L-alaninamide; 0.000014 mM for N-acetyl-L-tyrosylvalyl-N-[1-(carboxymethyl)-2-oxo-7-phenylheptyl]-L-alaninamide; 0.0000239 mM for N-[(benzyloxy)carbonyl]-alpha-glutamyl-N-[1-(carboxymethyl)-3-([dihydroxy(2-phenylethyl)-lambda4-sulfanyl]amino)-2-oxopropyl]-L-alaninamide; 0.011 mM for 3-([(benzyloxy)carbonyl]amino)-5-([dihydroxy(2-phenylethyl)-lambda4-sulfanyl]amino)-4-oxopentanoic acid; 0.016 mM for 3-([(benzyloxy)carbonyl]amino)-5-([dihydroxy(2-naphthalen-1-ylethyl)-lambda4-sulfanyl]amino)-4-oxopentanoic acid; 0.018 mM for 5-([benzyl(dihydroxy)-lambda4-sulfanyl]amino)-3-([(benzyloxy)carbonyl]amino)-4-oxopentanoic acid; 0.022 mM for 3-([(benzyloxy)carbonyl]amino)-5-([dihydroxy(naphthalen-1-yl)-lambda4-sulfanyl]amino)-4-oxopentanoic acid; 0.033 mM for 3-[[(benzyloxy)carbonyl]amino]-5-[[(2-cyclohexylethyl)sulfonyl]amino]-4-oxopentanoic acid; 0.0345 mM for 3-([(benzyloxy)carbonyl]amino)-5-([dihydroxy(3-phenylpropyl)-lambda4-sulfanyl]amino)-4-oxopentanoic acid; 0.037 mM for 3-([(benzyloxy)carbonyl]amino)-5-([dihydroxy(phenyl)-lambda4-sulfanyl]amino)-4-oxopentanoic acid; 0.065 mM for 3-([(benzyloxy)carbonyl]amino)-5-([(2,3-dihydro-1H-inden-1-ylmethyl)(dihydroxy)-lambda4-sulfanyl]amino)-4-oxopentanoic acid; 0.119 mM for 3-([(benzyloxy)carbonyl]amino)-4-oxo-9-phenylnonanoic acid

Fahr, B.T.; OBrien, T.; Pham, P.; Waal, N.D.; Baskaran, S.; Raimundo, B.C.; Lam, J.W.; Sopko, M.M.; Purkey, H.E.; Romanowski, M.J. Tethering identifies fragment that yields potent inhibitors of human caspase-1 (2006), Bioorg. Med. Chem. Lett., 16, 559-562.
Organisms: Homo sapiens
Inhibitors (-): (3)-4-oxo-3-([6-(([4-(quinoxalin-2-yloxy)phenyl]carbonyl)amino)hexanoyl]amino)butanoic acid; (3S)-3-((6-[((4-[(6-chloropyrazin-2-yl)amino]phenyl)carbonyl)amino]-2-thiophen-2-ylhexanoyl)amino)-4-oxobutanoic acid; (3S)-3-((6-[((4-[(6-methylquinoxalin-2-yl)amino]phenyl)carbonyl)amino]-2-thiophen-2-ylhexanoyl)amino)-4-oxobutanoic acid; (3S)-3-([2-(2-fluorophenyl)-6-(([4-(quinoxalin-2-ylamino)phenyl]carbonyl)amino)hexanoyl]amino)-4-oxobutanoic acid; (3S)-3-([2-ethyl-6-(([4-(quinoxalin-2-ylamino)phenyl]carbonyl)amino)hexanoyl]amino)-4-oxobutanoic acid; (3S)-3-([6-(([3-methyl-4-(quinoxalin-2-ylamino)phenyl]carbonyl)amino)-2-thiophen-2-ylhexanoyl]amino)-4-oxobutanoic acid; (3S)-4-oxo-3-([2-phenyl-6-(([4-(quinoxalin-2-ylamino)phenyl]carbonyl)amino)hexanoyl]amino)butanoic acid; (3S)-4-oxo-3-([4-(([4-(quinoxalin-2-ylamino)phenyl]carbonyl)amino)butanoyl]amino)butanoic acid; (3S)-4-oxo-3-([5-(([4-(quinoxalin-2-ylamino)phenyl]carbonyl)amino)pentanoyl]amino)butanoic acid; (3S)-4-oxo-3-([6-(([4-(pyrazin-2-ylamino)phenyl]carbonyl)amino)-2-thiophen-2-ylhexanoyl]amino)butanoic acid; (3S)-4-oxo-3-([6-(([4-(pyrazin-2-ylamino)phenyl]carbonyl)amino)hexanoyl]amino)butanoic acid; (3S)-4-oxo-3-([6-(([4-(quinoxalin-2-ylamino)phenyl]carbonyl)amino)hexanoyl]amino)butanoic acid; (3S)-4-oxo-3-([6-(([4-(quinoxalin-2-yloxy)phenyl]carbonyl)amino)-2-thiophen-2-ylhexanoyl]amino)butanoic acid; (3S)-4-oxo-3-([6-(([4-(quinoxalin-2-yloxy)phenyl]carbonyl)amino)hexanoyl]amino)butanoic acid; (3S)-4-oxo-3-([7-(([4-(quinoxalin-2-ylamino)phenyl]carbonyl)amino)heptanoyl]amino)butanoic acid; (3S)-4-oxo-3-[((4-[(([4-(quinoxalin-2-ylamino)phenyl]carbonyl)amino)methyl]phenyl)carbonyl)amino]butanoic acid; (3S)-4-oxo-3-[((4-[(([4-(quinoxalin-2-ylamino)phenyl]carbonyl)amino)methyl]thiophen-2-yl)carbonyl)amino]butanoic acid; (3S)-4-oxo-3-[((5-[(([4-(quinoxalin-2-ylamino)phenyl]carbonyl)amino)methyl]-2,3-dihydropyrazin-2-yl)carbonyl)amino]butanoic acid; (3S)-4-oxo-3-[((5-[(([4-(quinoxalin-2-ylamino)phenyl]carbonyl)amino)methyl]furan-2-yl)carbonyl)amino]butanoic acid; (3S)-4-oxo-3-[((5-[(([4-(quinoxalin-2-ylamino)phenyl]carbonyl)amino)methyl]thiophen-2-yl)acetyl)amino]butanoic acid; (3S)-4-oxo-3-[((5-[(([4-(quinoxalin-2-ylamino)phenyl]carbonyl)amino)methyl]thiophen-2-yl)carbonyl)amino]butanoic acid; (3S)-4-oxo-3-[((5-[(([4-(quinoxalin-2-ylamino)phenyl]carbonyl)amino)methyl]thiophen-3-yl)carbonyl)amino]butanoic acid; (3S)-4-oxo-3-[((6-[(([4-(quinoxalin-2-ylamino)phenyl]carbonyl)amino)methyl]pyridin-3-yl)carbonyl)amino]butanoic acid; (3S)-4-oxo-3-[((trans-4-[(([4-(quinoxalin-2-ylamino)phenyl]carbonyl)amino)methyl]cyclohexyl)carbonyl)amino]butanoic acid; (3S)-4-oxo-3-[(7-oxo-7-([4-(quinoxalin-2-ylamino)phenyl]amino)heptanoyl)amino]butanoic acid; benzyloxycarbonyl-VAD-CHO; N-([4-(quinoxalin-2-ylamino)phenyl]carbonyl)-L-valyl-N-[(1S)-2-carboxy-1-formylethyl]-L-alaninamide
Ki: 0.000004 mM for N-([4-(quinoxalin-2-ylamino)phenyl]carbonyl)-L-valyl-N-[(1S)-2-carboxy-1-formylethyl]-L-alaninamide; 0.000004 mM for (3S)-3-([6-(([3-methyl-4-(quinoxalin-2-ylamino)phenyl]carbonyl)amino)-2-thiophen-2-ylhexanoyl]amino)-4-oxobutanoic acid; 0.000005 mM for (3S)-4-oxo-3-([7-(([4-(quinoxalin-2-ylamino)phenyl]carbonyl)amino)heptanoyl]amino)butanoic acid; 0.000005 mM for (3S)-4-oxo-3-([2-phenyl-6-(([4-(quinoxalin-2-ylamino)phenyl]carbonyl)amino)hexanoyl]amino)butanoic acid; 0.000005 mM for (3S)-4-oxo-3-[((6-[(([4-(quinoxalin-2-ylamino)phenyl]carbonyl)amino)methyl]pyridin-3-yl)carbonyl)amino]butanoic acid; 0.000005 mM for (3S)-3-((6-[((4-[(6-methylquinoxalin-2-yl)amino]phenyl)carbonyl)amino]-2-thiophen-2-ylhexanoyl)amino)-4-oxobutanoic acid; 0.000008 mM for (3S)-3-([2-(2-fluorophenyl)-6-(([4-(quinoxalin-2-ylamino)phenyl]carbonyl)amino)hexanoyl]amino)-4-oxobutanoic acid; 0.000008 mM for benzyloxycarbonyl-VAD-CHO; 0.000016 mM for (3S)-3-([2-ethyl-6-(([4-(quinoxalin-2-ylamino)phenyl]carbonyl)amino)hexanoyl]amino)-4-oxobutanoic acid; 0.000035 mM for (3S)-4-oxo-3-[((5-[(([4-(quinoxalin-2-ylamino)phenyl]carbonyl)amino)methyl]thiophen-2-yl)carbonyl)amino]butanoic acid; 0.000043 mM for (3S)-4-oxo-3-([6-(([4-(quinoxalin-2-yloxy)phenyl]carbonyl)amino)-2-thiophen-2-ylhexanoyl]amino)butanoic acid; 0.000054 mM for (3S)-3-((6-[((4-[(6-chloropyrazin-2-yl)amino]phenyl)carbonyl)amino]-2-thiophen-2-ylhexanoyl)amino)-4-oxobutanoic acid; 0.0001 mM for (3S)-4-oxo-3-[((4-[(([4-(quinoxalin-2-ylamino)phenyl]carbonyl)amino)methyl]phenyl)carbonyl)amino]butanoic acid; 0.0001 mM for (3S)-4-oxo-3-([6-(([4-(pyrazin-2-ylamino)phenyl]carbonyl)amino)-2-thiophen-2-ylhexanoyl]amino)butanoic acid; 0.00012 mM for (3S)-4-oxo-3-[((5-[(([4-(quinoxalin-2-ylamino)phenyl]carbonyl)amino)methyl]thiophen-2-yl)acetyl)amino]butanoic acid; 0.00012 mM for (3S)-4-oxo-3-[((5-[(([4-(quinoxalin-2-ylamino)phenyl]carbonyl)amino)methyl]thiophen-3-yl)carbonyl)amino]butanoic acid; 0.00019 mM for (3S)-4-oxo-3-([6-(([4-(quinoxalin-2-ylamino)phenyl]carbonyl)amino)hexanoyl]amino)butanoic acid; 0.00026 mM for (3S)-4-oxo-3-[((4-[(([4-(quinoxalin-2-ylamino)phenyl]carbonyl)amino)methyl]thiophen-2-yl)carbonyl)amino]butanoic acid; 0.00032 mM for (3S)-4-oxo-3-([6-(([4-(quinoxalin-2-yloxy)phenyl]carbonyl)amino)-2-thiophen-2-ylhexanoyl]amino)butanoic acid; 0.001 mM for (3S)-4-oxo-3-[((5-[(([4-(quinoxalin-2-ylamino)phenyl]carbonyl)amino)methyl]-2,3-dihydropyrazin-2-yl)carbonyl)amino]butanoic acid; 0.00195 mM for (3S)-4-oxo-3-[((trans-4-[(([4-(quinoxalin-2-ylamino)phenyl]carbonyl)amino)methyl]cyclohexyl)carbonyl)amino]butanoic acid; 0.0021 mM for (3S)-4-oxo-3-[((5-[(([4-(quinoxalin-2-ylamino)phenyl]carbonyl)amino)methyl]furan-2-yl)carbonyl)amino]butanoic acid; 0.0021 mM for (3S)-4-oxo-3-[(7-oxo-7-([4-(quinoxalin-2-ylamino)phenyl]amino)heptanoyl)amino]butanoic acid; 0.0024 mM for (3S)-4-oxo-3-([6-(([4-(quinoxalin-2-yloxy)phenyl]carbonyl)amino)hexanoyl]amino)butanoic acid; 0.0026 mM for (3S)-4-oxo-3-([7-(([4-(quinoxalin-2-ylamino)phenyl]carbonyl)amino)heptanoyl]amino)butanoic acid; 0.0028 mM for (3S)-4-oxo-3-([5-(([4-(quinoxalin-2-ylamino)phenyl]carbonyl)amino)pentanoyl]amino)butanoic acid; 0.0052 mM for (3S)-4-oxo-3-([4-(([4-(quinoxalin-2-ylamino)phenyl]carbonyl)amino)butanoyl]amino)butanoic acid; 0.037 mM for (3S)-4-oxo-3-([6-(([4-(pyrazin-2-ylamino)phenyl]carbonyl)amino)hexanoyl]amino)butanoic acid

Guo, H.; Petrin, D.; Zhang, Y.; Bergeron, C.; Goodyer, C.G.; LeBlanc, A.C. Caspase-1 activation of caspase-6 in human apoptotic neurons (2006), Cell Death Differ., 13, 285-292.
Organisms: Homo sapiens
Natural substrates and products: caspase-1 is an upstream positive regulator of caspase-6-mediated cell death in primary human neurons
Inhibitors (-): benzyloxycarbonyl-YVAD-fluoromethylketone
Source tissue: neuron (primary neuron, caspase-1 is an upstream positive regulator of caspase-6-mediated cell death in primary human neurons)
Names used: Csp-1